MNXR137345: Peroxisomal 2,4-dienoyl-CoA reductase SPS19

Reaction: trans-2-C181-CoA (MNXM13074) + NADPH (MNXM738702) = trans-3-C18-CoA (MNXM13091) + NADP(+) (MNXM5)
Not balanced or not checked.
Compounds:
- trans-2-C181-CoA (MNXM13074; seedM:cpd16837)
- NADPH (MNXM738702; chebi:57783), C21H26N7O17P3, charge -4, SMILES NC(=O)C1=CN([C@@H]2O[C@H](COP(=O)([O-])OP(=O)([O-])OC[C@H]3O[C@@H](N4C=NC5=C4N=CN=C5N)[C@H](OP(=O)([O-])[O-])[C@@H]3O)[C@@H](O)[C@H]2O)C=CC1
- trans-3-C18-CoA (MNXM13091; seedM:cpd16846)
- NADP(+) (MNXM5; chebi:58349), C21H25N7O17P3, charge -3, SMILES NC(=O)C1=CC=C[N+]([C@@H]2O[C@H](COP(=O)([O-])OP(=O)([O-])OC[C@H]3O[C@@H](N4C=NC5=C4N=CN=C5N)[C@H](OP(=O)([O-])[O-])[C@@H]3O)[C@@H](O)[C@H]2O)=C1

The same reaction in each source database:
- ModelSEED rxn13088 (Peroxisomal 2,4-dienoyl-CoA reductase SPS19; 2,4-dienoyl-CoA reductase SPS19; SPS19_2): NADPH + H+ + trans-2-C181-CoA = NADP + trans-3-C18-CoA
